A KEGG ortholog group

[Diseases]
Diabetic retinopathy (H01457)
Microvascular complications of diabetes (H02559)

[Functional classification]
KEGG Orthology (KO) > Brite Hierarchies > Protein families: signaling and cellular processes > Exosome
Enzymes > 3. Hydrolases > 3.1  Acting on ester bonds > 3.1.1  Carboxylic-ester hydrolases > 3.1.1.2  arylesterase
Enzymes > 3. Hydrolases > 3.1  Acting on ester bonds > 3.1.8  Phosphoric-triester hydrolases > 3.1.8.1  aryldialkylphosphatase
Exosome > Exosomal proteins > Exosomal proteins of hepatic cells
Exosome > Exosomal proteins > Exosomal proteins of other cancer cells

The ortholog described above: arylesterase / paraoxonase
KEGG ortholog K01045
Symbol: PON
EC: 3.1.1.2, 3.1.8.1

[Genes in model organisms]
Homo sapiens (human): PON1, PON2, PON3
Mus musculus (house mouse): Pon1, Pon3, Pon2
Rattus norvegicus (rat): Pon2, Pon3, Pon1
Danio rerio (zebrafish): pon2, pon1, pon3.1, pon3.2

[Cross-references]
GO: 0004064 0004063

[References]
Primo-Parmo SL et al. The human serum paraoxonase/arylesterase gene (PON1) is one member of a multigene family. Genomics 33:498-507 (1996) PMID:8661009
